Slc9b2 (MGI:MGI:2140077)
GO-CAM causal activity model. Organism: Mus musculus.

Annotated activities:
- Slc9b2 acts causally upstream of or within positive regulation of osteoclast development [direct assay: PMID 18269914]